One subsystem of iBWG_1329, a genome-scale metabolic model of Escherichia coli BW2952: 1 reaction and 1 gene.

1. Pseudouridylate synthase
   2 H+ + Alpha-D-Ribose 5-phosphate + Uracil → H2O + Pseudouridine 5 phosphate C9H11N2O9P  (cytosol)
   Genes: BWG_RS12990

Subsystem: Translation